SynGO synapse annotation of Tnr
GO-CAM causal activity model. Organism: Rattus norvegicus.
Rationale: This paper confirms the localization of Tenascin R in the extracellular space surrounding the mossy fiber boutons in the hippocampal CA3 regions (Fig. 8) Various proteomic studies confirm the occurrence in the PSD protein fraction.. Experimental description: Species is stated in the title
Gene products: Tnr

Annotated activities:
1. activity of Tnr [PMID 11598921]
   occurs in: perisynaptic extracellular matrix (part of hippocampal mossy fiber to CA3 synapse) [PMID 11598921]